Equation: N-phosphocreatine + H2O = creatine + phosphate
Left side:
- N-phosphocreatine [N-phosphocreatinate(2−)]: CHEBI:58092; formula C4H8N3O5P, charge -2; SMILES CN(CC(=O)[O-])C(=[NH2+])NP(=O)([O-])[O-]
- H2O [water]: CHEBI:15377; formula H2O, charge 0; SMILES O
Right side:
- creatine [creatine zwitterion]: CHEBI:57947; formula C4H9N3O2, charge 0; SMILES CN(CC(=O)[O-])C(N)=[NH2+]
- phosphate [hydrogenphosphate]: CHEBI:43474; formula HO4P, charge -2; SMILES O=P([O-])([O-])O
Reaction SMILES (left to right): CN(CC(=O)[O-])C(=[NH2+])NP(=O)([O-])[O-].[H]O[H]>>CN(CC(=O)[O-])C(N)=[NH2+].O=P([O-])([O-])O
Status: approved, chemically balanced.

Enzymes curated in Swiss-Prot (5 proteins, 5 organisms):
- Mus musculus (Mouse): Alpl (P09242; physiological direction left-to-right; experimental; PMID:33981039)
- Bos taurus (Bovine): ALPL (P09487; physiological direction left-to-right; by similarity)
- Felis catus (Cat) (Felis silvestris catus): ALPL (Q29486; physiological direction left-to-right; by similarity)
- Homo sapiens (Human): ALPL (P05186; physiological direction left-to-right; by similarity)
- Rattus norvegicus (Rat): Alpl (P08289; physiological direction left-to-right; by similarity)

Literature: PMID:13638262, PMID:13491564, PMID:4308726, PMID:33981039

Enzyme classification: EC 3.9.1.1, phosphoamidase
Gene Ontology function: GO:0050187 phosphoamidase activity
Cross-references: EcoCyc PHOSPHOAMIDASE-RXN; MetaCyc PHOSPHOAMIDASE-RXN; KEGG R01882
Rhea entry RHEA:12977.
